# SYT3
Organism: Homo sapiens
Identifier: Q9BQG1
Protein name: Synaptotagmin-3

Regulation collected from pathway and interaction resources:
Binding partners, no direction known: AP2A1 [HPRD, SPIKE; PMID 7791877, 16189514]

Intercellular roles and location: intracellular, plasma membrane, transmembrane, transmembrane predicted